lysine/arginine leucyltransferase
Rhea reaction RHEA:43632 (part 1 of 2)

Enzyme classification: EC 2.3.2.6, lysine/arginine leucyltransferase
Equation: L-phenylalanyl-tRNA(Phe) + an N-terminal L-alpha-aminoacyl-[protein] = an N-terminal L-phenylalanyl-L-alpha-aminoacyl-[protein] + tRNA(Phe)
Left side:
- L-phenylalanyl-tRNA(Phe): GENERIC:9699; reactive part 3'-(L-phenylalanyl)adenylyl group (CHEBI:78531)
- an N-terminal L-alpha-aminoacyl-[protein]: GENERIC:10636; reactive part N-terminal L-alpha-amino-acid residue (CHEBI:78597)
Right side:
- an N-terminal L-phenylalanyl-L-alpha-aminoacyl-[protein]: GENERIC:10637; reactive part N-terminal L-phenylalanyl-L-alpha-amino acid residue (CHEBI:83561)
- tRNA(Phe): GENERIC:9668; reactive part AMP 3'-end residue (CHEBI:78442)
Reaction SMILES (left to right): *P(=O)([O-])OC[C@H]1O[C@@H](N2C=NC3=C2N=CN=C3N)[C@H](O)[C@@H]1OC(=O)[C@@H](N)CC1=CC=CC=C1.*C(=O)[C@H](*)[NH3+]>>*C(=O)[C@H](*)NC(=O)[C@@H]([NH3+])CC1=CC=CC=C1.*P(=O)([O-])OC[C@H]1O[C@@H](N2C=NC3=C(N)N=CN=C32)[C@H](O)[C@@H]1O
Status: approved, chemically balanced.

Enzymes curated in Swiss-Prot (305 proteins, 305 organisms):
- Acetivibrio thermocellus (strain ATCC 27405 / DSM 1237 / JCM 9322 / NBRC 103400 / NCIMB 10682 / NRRL B-4536 / VPI 7372) (Clostridium thermocellum): aat, Leucyl/phenylalanyl-tRNA--protein transferase (A3DES1; by sequence model)
- Acinetobacter baylyi (strain ATCC 33305 / BD413 / ADP1): aat, Leucyl/phenylalanyl-tRNA--protein transferase (Q6FDS1; by sequence model)
- Aeromonas hydrophila subsp. hydrophila (strain ATCC 7966 / DSM 30187 / BCRC 13018 / CCUG 14551 / JCM 1027 / KCTC 2358 / NCIMB 9240 / NCTC 8049): aat, Leucyl/phenylalanyl-tRNA--protein transferase (A0KJE0; by sequence model)
- Afipia carboxidovorans (strain ATCC 49405 / DSM 1227 / KCTC 32145 / OM5) (Oligotropha carboxidovorans): aat, Leucyl/phenylalanyl-tRNA--protein transferase (B6JH85; by sequence model)
- Agrobacterium fabrum (strain C58 / ATCC 33970) (Agrobacterium tumefaciens (strain C58)): aat, Leucyl/phenylalanyl-tRNA--protein transferase (Q8UFR8; by sequence model)
- Akkermansia muciniphila (strain ATCC BAA-835 / DSM 22959 / JCM 33894 / BCRC 81048 / CCUG 64013 / CIP 107961 / Muc): aat, Leucyl/phenylalanyl-tRNA--protein transferase (B2UNS0; by sequence model)
- Albidiferax ferrireducens (strain ATCC BAA-621 / DSM 15236 / T118) (Rhodoferax ferrireducens): aat, Leucyl/phenylalanyl-tRNA--protein transferase (Q21VY7; by sequence model)
- Alcanivorax borkumensis (strain ATCC 700651 / DSM 11573 / NCIMB 13689 / SK2): aat, Leucyl/phenylalanyl-tRNA--protein transferase (Q0VQ12; by sequence model)
- Aliivibrio fischeri (strain ATCC 700601 / ES114) (Vibrio fischeri): aat, Leucyl/phenylalanyl-tRNA--protein transferase (Q5E3Y9; by sequence model)
- Aliivibrio fischeri (strain MJ11) (Vibrio fischeri): aat, Leucyl/phenylalanyl-tRNA--protein transferase (B5FG61; by sequence model)
- Aliivibrio salmonicida (strain LFI1238) (Vibrio salmonicida (strain LFI1238)): aat, Leucyl/phenylalanyl-tRNA--protein transferase (B6EIX7; by sequence model)
- Alkalilimnicola ehrlichii (strain ATCC BAA-1101 / DSM 17681 / MLHE-1): aat, Leucyl/phenylalanyl-tRNA--protein transferase (Q0A7X8; by sequence model)
- Anaeromyxobacter dehalogenans (strain 2CP-C): aat, Leucyl/phenylalanyl-tRNA--protein transferase (Q2IP38; by sequence model)
- Anaeromyxobacter dehalogenans (strain ATCC BAA-258 / DSM 21875 / 2CP-1): aat, Leucyl/phenylalanyl-tRNA--protein transferase (B8JDV1; by sequence model)
- Anaeromyxobacter sp. (strain Fw109-5): aat, Leucyl/phenylalanyl-tRNA--protein transferase (A7H8K2; by sequence model)
- Anaeromyxobacter sp. (strain K): aat, Leucyl/phenylalanyl-tRNA--protein transferase (B4UEC9; by sequence model)
- Aromatoleum aromaticum (strain DSM 19018 / LMG 30748 / EbN1) (Azoarcus sp. (strain EbN1)): aat, Leucyl/phenylalanyl-tRNA--protein transferase (Q5P1A7; by sequence model)
- Azoarcus olearius: aat, Leucyl/phenylalanyl-tRNA--protein transferase (A1K7M0; by sequence model)
- Azotobacter vinelandii (strain DJ / ATCC BAA-1303): aat, Leucyl/phenylalanyl-tRNA--protein transferase (C1DKZ4; by sequence model)
- Bordetella avium (strain 197N): aat, Leucyl/phenylalanyl-tRNA--protein transferase (Q2KW47; by sequence model)
- Bordetella bronchiseptica (strain ATCC BAA-588 / NCTC 13252 / RB50) (Alcaligenes bronchisepticus): aat, Leucyl/phenylalanyl-tRNA--protein transferase (Q7WGE6; by sequence model)
- Bordetella parapertussis (strain 12822 / ATCC BAA-587 / NCTC 13253): aat, Leucyl/phenylalanyl-tRNA--protein transferase (Q7W4W8; by sequence model)
- Bordetella petrii (strain ATCC BAA-461 / DSM 12804 / CCUG 43448 / CIP 107267 / Se-1111R): aat, Leucyl/phenylalanyl-tRNA--protein transferase (A9I8M6; by sequence model)
- Bradyrhizobium diazoefficiens (strain JCM 10833 / BCRC 13528 / IAM 13628 / NBRC 14792 / USDA 110): aat, Leucyl/phenylalanyl-tRNA--protein transferase (Q89MA7; by sequence model)
- Bradyrhizobium sp. (strain BTAi1 / ATCC BAA-1182): aat, Leucyl/phenylalanyl-tRNA--protein transferase (A5EJD2; by sequence model)
- Bradyrhizobium sp. (strain ORS 278): aat, Leucyl/phenylalanyl-tRNA--protein transferase (A4YTQ2; by sequence model)
- Brucella abortus (strain 2308): aat, Leucyl/phenylalanyl-tRNA--protein transferase (Q2YNP4; by sequence model)
- Brucella abortus (strain S19): aat, Leucyl/phenylalanyl-tRNA--protein transferase (B2S5D7; by sequence model)
- Brucella abortus biovar 1 (strain 9-941): aat, Leucyl/phenylalanyl-tRNA--protein transferase (Q57DK4; by sequence model)
- Brucella anthropi (strain ATCC 49188 / DSM 6882 / CCUG 24695 / JCM 21032 / LMG 3331 / NBRC 15819 / NCTC 12168 / Alc 37) (Ochrobactrum anthropi): aat, Leucyl/phenylalanyl-tRNA--protein transferase (A6X187; by sequence model)
- Brucella melitensis biotype 1 (strain ATCC 23456 / CCUG 17765 / NCTC 10094 / 16M): aat, Leucyl/phenylalanyl-tRNA--protein transferase (P0A4S7; by sequence model)
- Brucella melitensis biotype 2 (strain ATCC 23457): aat, Leucyl/phenylalanyl-tRNA--protein transferase (C0RIN8; by sequence model)
- Brucella suis biovar 1 (strain 1330): aat, Leucyl/phenylalanyl-tRNA--protein transferase (P0A4S8; by sequence model)
- Burkholderia ambifaria (strain ATCC BAA-244 / DSM 16087 / CCUG 44356 / LMG 19182 / AMMD) (Burkholderia cepacia (strain AMMD)): aat, Leucyl/phenylalanyl-tRNA--protein transferase (Q0BFQ8; by sequence model)
- Burkholderia ambifaria (strain MC40-6): aat, Leucyl/phenylalanyl-tRNA--protein transferase (B1YPI8; by sequence model)
- Burkholderia cenocepacia (strain ATCC BAA-245 / DSM 16553 / LMG 16656 / NCTC 13227 / J2315 / CF5610) (Burkholderia cepacia (strain J2315)): aat, Leucyl/phenylalanyl-tRNA--protein transferase (B4E8N6; by sequence model)
- Burkholderia cenocepacia (strain HI2424): aat, Leucyl/phenylalanyl-tRNA--protein transferase (A0K731; by sequence model)
- Burkholderia lata (strain ATCC 17760 / DSM 23089 / LMG 22485 / NCIMB 9086 / R18194 / 383): aat, Leucyl/phenylalanyl-tRNA--protein transferase (Q39GX3; by sequence model)
- Burkholderia multivorans (strain ATCC 17616 / 249): aat, Leucyl/phenylalanyl-tRNA--protein transferase (A9AJ16; by sequence model)
- Burkholderia orbicola (strain AU 1054): aat, Leucyl/phenylalanyl-tRNA--protein transferase (Q1BWM2; by sequence model)
- Burkholderia orbicola (strain MC0-3): aat, Leucyl/phenylalanyl-tRNA--protein transferase (B1K0S6; by sequence model)
- Burkholderia pseudomallei (strain 1106a): aat, Leucyl/phenylalanyl-tRNA--protein transferase (A3NUS3; by sequence model)
- Burkholderia pseudomallei (strain 668): aat, Leucyl/phenylalanyl-tRNA--protein transferase (A3N927; by sequence model)
- Burkholderia pseudomallei (strain K96243): aat, Leucyl/phenylalanyl-tRNA--protein transferase (Q63TV3; by sequence model)
- Burkholderia thailandensis (strain ATCC 700388 / DSM 13276 / CCUG 48851 / CIP 106301 / E264): aat, Leucyl/phenylalanyl-tRNA--protein transferase (Q2SVM1; by sequence model)
- Burkholderia vietnamiensis (strain G4 / LMG 22486) (Burkholderia cepacia (strain R1808)): aat, Leucyl/phenylalanyl-tRNA--protein transferase (A4JE24; by sequence model)
- Campylobacter jejuni (strain RM1221): aat, Leucyl/phenylalanyl-tRNA--protein transferase (Q5HTZ5; by sequence model)
- Campylobacter jejuni subsp. doylei (strain ATCC BAA-1458 / RM4099 / 269.97): aat, Leucyl/phenylalanyl-tRNA--protein transferase (A7H2P8; by sequence model)
- Campylobacter jejuni subsp. jejuni serotype O:2 (strain ATCC 700819 / NCTC 11168): aat, Leucyl/phenylalanyl-tRNA--protein transferase (Q9PNI5; by sequence model)
- Campylobacter jejuni subsp. jejuni serotype O:23/36 (strain 81-176): aat, Leucyl/phenylalanyl-tRNA--protein transferase (A1W096; by sequence model)
- Campylobacter jejuni subsp. jejuni serotype O:6 (strain 81116 / NCTC 11828): aat, Leucyl/phenylalanyl-tRNA--protein transferase (A8FMG2; by sequence model)
- Campylobacter lari (strain RM2100 / D67 / ATCC BAA-1060): aat, Leucyl/phenylalanyl-tRNA--protein transferase (B9KCU7; by sequence model)
- Caulobacter sp. (strain K31): aat, Leucyl/phenylalanyl-tRNA--protein transferase (B0SXA5; by sequence model)
- Caulobacter vibrioides (strain ATCC 19089 / CIP 103742 / CB 15) (Caulobacter crescentus): aat, Leucyl/phenylalanyl-tRNA--protein transferase (Q9A741; by sequence model)
- Caulobacter vibrioides (strain NA1000 / CB15N) (Caulobacter crescentus): aat, Leucyl/phenylalanyl-tRNA--protein transferase (B8GWN5; by sequence model)
- Cellvibrio japonicus (strain Ueda107) (Pseudomonas fluorescens subsp. cellulosa): aat, Leucyl/phenylalanyl-tRNA--protein transferase (B3PL51; by sequence model)
- Cereibacter sphaeroides (strain ATCC 17023 / DSM 158 / JCM 6121 / CCUG 31486 / LMG 2827 / NBRC 12203 / NCIMB 8253 / ATH 2.4.1.) (Rhodobacter sphaeroides): aat, Leucyl/phenylalanyl-tRNA--protein transferase (Q3J1H1; by sequence model)
- Cereibacter sphaeroides (strain ATCC 17025 / ATH 2.4.3) (Rhodobacter sphaeroides): aat, Leucyl/phenylalanyl-tRNA--protein transferase (A4WSI3; by sequence model)
- Cereibacter sphaeroides (strain ATCC 17029 / ATH 2.4.9) (Rhodobacter sphaeroides): aat, Leucyl/phenylalanyl-tRNA--protein transferase (A3PKR6; by sequence model)
- Cereibacter sphaeroides (strain KD131 / KCTC 12085) (Rhodobacter sphaeroides): aat, Leucyl/phenylalanyl-tRNA--protein transferase (B9KJU5; by sequence model)
- Chelativorans sp. (strain BNC1): aat, Leucyl/phenylalanyl-tRNA--protein transferase (Q11HL3; by sequence model)
- Chlorobaculum parvum (strain DSM 263 / NCIMB 8327) (Chlorobium vibrioforme subsp. thiosulfatophilum): aat, Leucyl/phenylalanyl-tRNA--protein transferase (B3QQ80; by sequence model)
- Chlorobaculum tepidum (strain ATCC 49652 / DSM 12025 / NBRC 103806 / TLS) (Chlorobium tepidum): aat, Leucyl/phenylalanyl-tRNA--protein transferase (Q8KFI0; by sequence model)
- Chlorobium limicola (strain DSM 245 / NBRC 103803 / 6330): aat, Leucyl/phenylalanyl-tRNA--protein transferase (B3EGK5; by sequence model)
- Chlorobium luteolum (strain DSM 273 / BCRC 81028 / 2530) (Pelodictyon luteolum): aat, Leucyl/phenylalanyl-tRNA--protein transferase (Q3B5N7; by sequence model)
- Chlorobium phaeobacteroides (strain DSM 266 / SMG 266 / 2430): aat, Leucyl/phenylalanyl-tRNA--protein transferase (A1BEA5; by sequence model)
- Christiangramia forsetii (strain DSM 17595 / CGMCC 1.15422 / KT0803) (Gramella forsetii): aat, Leucyl/phenylalanyl-tRNA--protein transferase (A0M5U1; by sequence model)
- Chromobacterium violaceum (strain ATCC 12472 / DSM 30191 / JCM 1249 / CCUG 213 / NBRC 12614 / NCIMB 9131 / NCTC 9757 / MK): aat, Leucyl/phenylalanyl-tRNA--protein transferase (Q7NX31; by sequence model)
- Chromohalobacter israelensis (strain ATCC BAA-138 / DSM 3043 / CIP 106854 / NCIMB 13768 / 1H11) (Chromohalobacter salexigens): aat, Leucyl/phenylalanyl-tRNA--protein transferase (Q1QUS4; by sequence model)
- Citrobacter koseri (strain ATCC BAA-895 / CDC 4225-83 / SGSC4696): aat, Leucyl/phenylalanyl-tRNA--protein transferase (A8AIJ8; by sequence model)
- Colwellia psychrerythraea (strain 34H / ATCC BAA-681) (Vibrio psychroerythus): aat, Leucyl/phenylalanyl-tRNA--protein transferase (Q480P4; by sequence model)
- Cupriavidus metallidurans (strain ATCC 43123 / DSM 2839 / NBRC 102507 / CH34) (Ralstonia metallidurans): aat, Leucyl/phenylalanyl-tRNA--protein transferase (Q1LP24; by sequence model)
- Cupriavidus necator (strain ATCC 17699 / DSM 428 / KCTC 22496 / NCIMB 10442 / H16 / Stanier 337) (Ralstonia eutropha): aat, Leucyl/phenylalanyl-tRNA--protein transferase (Q0KBT2; by sequence model)
- Cupriavidus pinatubonensis (strain JMP 134 / LMG 1197) (Cupriavidus necator (strain JMP 134)): aat, Leucyl/phenylalanyl-tRNA--protein transferase (Q472J4; by sequence model)
- Cupriavidus taiwanensis (strain DSM 17343 / BCRC 17206 / CCUG 44338 / CIP 107171 / LMG 19424 / R1) (Ralstonia taiwanensis (strain LMG 19424)): aat, Leucyl/phenylalanyl-tRNA--protein transferase (B3R4T2; by sequence model)
- Dechloromonas aromatica (strain RCB): aat, Leucyl/phenylalanyl-tRNA--protein transferase (Q47GS9; by sequence model)
- Deinococcus radiodurans (strain ATCC 13939 / DSM 20539 / JCM 16871 / CCUG 27074 / LMG 4051 / NBRC 15346 / NCIMB 9279 / VKM B-1422 / R1): aat, Leucyl/phenylalanyl-tRNA--protein transferase (Q9RTP4; by sequence model)
- Desulfatibacillum aliphaticivorans: aat, Leucyl/phenylalanyl-tRNA--protein transferase (B8FGA1; by sequence model)
- Desulforapulum autotrophicum (strain ATCC 43914 / DSM 3382 / VKM B-1955 / HRM2) (Desulfobacterium autotrophicum): aat, Leucyl/phenylalanyl-tRNA--protein transferase (C0QI26; by sequence model)
- Desulfotalea psychrophila (strain LSv54 / DSM 12343): aat, Leucyl/phenylalanyl-tRNA--protein transferase (Q6ALZ3; by sequence model)
- Dinoroseobacter shibae (strain DSM 16493 / NCIMB 14021 / DFL 12): aat, Leucyl/phenylalanyl-tRNA--protein transferase (A8LJB4; by sequence model)
- Ectopseudomonas mendocina (strain ymp) (Pseudomonas mendocina): aat, Leucyl/phenylalanyl-tRNA--protein transferase (A4XUY0; by sequence model)
- Edwardsiella ictaluri (strain 93-146): aat, Leucyl/phenylalanyl-tRNA--protein transferase (C5BE98; by sequence model)
- Enterobacter sp. (strain 638): aat, Leucyl/phenylalanyl-tRNA--protein transferase (A4W8Q9; by sequence model)
- Erwinia tasmaniensis (strain DSM 17950 / CFBP 7177 / CIP 109463 / NCPPB 4357 / Et1/99): aat, Leucyl/phenylalanyl-tRNA--protein transferase (B2VC63; by sequence model)
- Escherichia coli (strain 55989 / EAEC): aat, Leucyl/phenylalanyl-tRNA--protein transferase (B7LD77; by sequence model)
- Escherichia coli (strain ATCC 8739 / DSM 1576 / NBRC 3972 / NCIMB 8545 / WDCM 00012 / Crooks): aat, Leucyl/phenylalanyl-tRNA--protein transferase (B1IWN8; by sequence model)
- Escherichia coli (strain K12 / DH10B): aat, Leucyl/phenylalanyl-tRNA--protein transferase (B1X825; by sequence model)
- Escherichia coli (strain K12 / MC4100 / BW2952): aat, Leucyl/phenylalanyl-tRNA--protein transferase (C4ZQ11; by sequence model)
- Escherichia coli (strain K12): aat, Leucyl/phenylalanyl-tRNA--protein transferase (P0A8P1)
- Escherichia coli (strain SE11): aat, Leucyl/phenylalanyl-tRNA--protein transferase (B6I8V6; by sequence model)
- Escherichia coli (strain SMS-3-5 / SECEC): aat, Leucyl/phenylalanyl-tRNA--protein transferase (B1LJX9; by sequence model)
- Escherichia coli (strain UTI89 / UPEC): aat, Leucyl/phenylalanyl-tRNA--protein transferase (Q1RE29; by sequence model)
- Escherichia coli O127:H6 (strain E2348/69 / EPEC): aat, Leucyl/phenylalanyl-tRNA--protein transferase (B7UMX6; by sequence model)
- Escherichia coli O139:H28 (strain E24377A / ETEC): aat, Leucyl/phenylalanyl-tRNA--protein transferase (A7ZJV2; by sequence model)
- Escherichia coli O157:H7: aat, Leucyl/phenylalanyl-tRNA--protein transferase (Q8X5I5; by sequence model)
- Escherichia coli O157:H7 (strain EC4115 / EHEC): aat, Leucyl/phenylalanyl-tRNA--protein transferase (B5YT20; by sequence model)
- Escherichia coli O17:K52:H18 (strain UMN026 / ExPEC): aat, Leucyl/phenylalanyl-tRNA--protein transferase (B7NAN6; by sequence model)
- Escherichia coli O1:K1 / APEC: aat, Leucyl/phenylalanyl-tRNA--protein transferase (A1A9C8; by sequence model)
- Escherichia coli O45:K1 (strain S88 / ExPEC): aat, Leucyl/phenylalanyl-tRNA--protein transferase (B7MHJ7; by sequence model)
- Escherichia coli O6:H1 (strain CFT073 / ATCC 700928 / UPEC): aat, Leucyl/phenylalanyl-tRNA--protein transferase (Q8FJD1; by sequence model)
- Escherichia coli O6:K15:H31 (strain 536 / UPEC): aat, Leucyl/phenylalanyl-tRNA--protein transferase (Q0TJG5; by sequence model)
- Escherichia coli O7:K1 (strain IAI39 / ExPEC): aat, Leucyl/phenylalanyl-tRNA--protein transferase (B7NM92; by sequence model)
- Escherichia coli O8 (strain IAI1): aat, Leucyl/phenylalanyl-tRNA--protein transferase (B7M813; by sequence model)
- Escherichia coli O81 (strain ED1a): aat, Leucyl/phenylalanyl-tRNA--protein transferase (B7MRU8; by sequence model)
- Escherichia coli O9:H4 (strain HS): aat, Leucyl/phenylalanyl-tRNA--protein transferase (A7ZYI8; by sequence model)
- Escherichia fergusonii (strain ATCC 35469 / DSM 13698 / CCUG 18766 / IAM 14443 / JCM 21226 / LMG 7866 / NBRC 102419 / NCTC 12128 / CDC 0568-73): aat, Leucyl/phenylalanyl-tRNA--protein transferase (B7LN53; by sequence model)
- Flavobacterium johnsoniae (strain ATCC 17061 / DSM 2064 / JCM 8514 / BCRC 14874 / CCUG 350202 / NBRC 14942 / NCIMB 11054 / UW101) (Cytophaga johnsonae): aat, Leucyl/phenylalanyl-tRNA--protein transferase (A5FJI6; by sequence model)
- Flavobacterium psychrophilum (strain ATCC 49511 / DSM 21280 / CIP 103535 / JIP02/86): aat, Leucyl/phenylalanyl-tRNA--protein transferase (A6H233; by sequence model)
- Gillisella ampelina (strain ATCC BAA-846 / DSM 112012 / S4) (Agrobacterium vitis): aat, Leucyl/phenylalanyl-tRNA--protein transferase (B9JVK2; by sequence model)
- Gloeobacter violaceus (strain ATCC 29082 / PCC 7421): aat, Leucyl/phenylalanyl-tRNA--protein transferase (Q7NLT7; by sequence model)
- Gloeothece citriformis (strain PCC 7424) (Cyanothece sp. (strain PCC 7424)): aat, Leucyl/phenylalanyl-tRNA--protein transferase (B7K8N3; by sequence model)
- Gluconobacter oxydans (strain 621H) (Gluconobacter suboxydans): aat, Leucyl/phenylalanyl-tRNA--protein transferase (Q5FQE8; by sequence model)
- Hahella chejuensis (strain KCTC 2396): aat, Leucyl/phenylalanyl-tRNA--protein transferase (Q2SJK8; by sequence model)
- Halorhodospira halophila (strain DSM 244 / SL1) (Ectothiorhodospira halophila (strain DSM 244 / SL1)): aat, Leucyl/phenylalanyl-tRNA--protein transferase (A1WWV2; by sequence model)
- Hamiltonella defensa subsp. Acyrthosiphon pisum (strain 5AT): aat, Leucyl/phenylalanyl-tRNA--protein transferase (C4K842; by sequence model)
- Herminiimonas arsenicoxydans: aat, Leucyl/phenylalanyl-tRNA--protein transferase (A4G7T5; by sequence model)
- Herpetosiphon aurantiacus (strain ATCC 23779 / DSM 785 / 114-95): aat, Leucyl/phenylalanyl-tRNA--protein transferase (A9B6X1; by sequence model)
- Hydrogenovibrio crunogenus (strain DSM 25203 / XCL-2) (Thiomicrospira crunogena): aat, Leucyl/phenylalanyl-tRNA--protein transferase (Q31GL4; by sequence model)
- Hyphomonas neptunium (strain ATCC 15444): aat, Leucyl/phenylalanyl-tRNA--protein transferase (Q0BZZ7; by sequence model)
- Idiomarina loihiensis (strain ATCC BAA-735 / DSM 15497 / L2-TR): aat, Leucyl/phenylalanyl-tRNA--protein transferase (Q5R0B5; by sequence model)
- Jannaschia sp. (strain CCS1): aat, Leucyl/phenylalanyl-tRNA--protein transferase (Q28NS8; by sequence model)
- Janthinobacterium sp. (strain Marseille) (Minibacterium massiliensis): aat, Leucyl/phenylalanyl-tRNA--protein transferase (A6T104; by sequence model)
- Klebsiella pneumoniae subsp. pneumoniae (strain ATCC 700721 / MGH 78578): aat, Leucyl/phenylalanyl-tRNA--protein transferase (A6T6Y2; by sequence model)
- Klebsiella variicola (strain 342) (Klebsiella pneumoniae): aat, Leucyl/phenylalanyl-tRNA--protein transferase (B5XYA8; by sequence model)
- Laribacter hongkongensis (strain HLHK9): aat, Leucyl/phenylalanyl-tRNA--protein transferase (C1D7I2; by sequence model)
- Lawsonia intracellularis (strain PHE/MN1-00): aat, Leucyl/phenylalanyl-tRNA--protein transferase (Q1MQQ4; by sequence model)
- Legionella pneumophila (strain Corby): aat, Leucyl/phenylalanyl-tRNA--protein transferase (A5ICS3; by sequence model)
- Legionella pneumophila (strain Lens): aat, Leucyl/phenylalanyl-tRNA--protein transferase (Q5WVS9; by sequence model)
- Legionella pneumophila (strain Paris): aat, Leucyl/phenylalanyl-tRNA--protein transferase (Q5X4E4; by sequence model)
- Legionella pneumophila subsp. pneumophila (strain Philadelphia 1 / ATCC 33152 / DSM 7513): aat, Leucyl/phenylalanyl-tRNA--protein transferase (Q5ZUM5; by sequence model)
- Leptospira borgpetersenii serovar Hardjo-bovis (strain JB197): aat, Leucyl/phenylalanyl-tRNA--protein transferase (Q04W85; by sequence model)
- Leptospira borgpetersenii serovar Hardjo-bovis (strain L550): aat, Leucyl/phenylalanyl-tRNA--protein transferase (Q056R5; by sequence model)
- Leptospira interrogans serogroup Icterohaemorrhagiae serovar Lai (strain 56601): aat, Leucyl/phenylalanyl-tRNA--protein transferase (Q8F9T2; by sequence model)
- Leptospira interrogans serogroup Icterohaemorrhagiae serovar copenhageni (strain Fiocruz L1-130): aat, Leucyl/phenylalanyl-tRNA--protein transferase (Q72W44; by sequence model)
- Leptothrix cholodnii (strain ATCC 51168 / LMG 8142 / SP-6) (Leptothrix discophora (strain SP-6)): aat, Leucyl/phenylalanyl-tRNA--protein transferase (B1Y1E6; by sequence model)
- Magnetococcus marinus (strain ATCC BAA-1437 / JCM 17883 / MC-1): aat, Leucyl/phenylalanyl-tRNA--protein transferase (A0LCQ7; by sequence model)
- Maricaulis maris (strain MCS10) (Caulobacter maris): aat, Leucyl/phenylalanyl-tRNA--protein transferase (Q0AQ81; by sequence model)
- Maridesulfovibrio salexigens (strain ATCC 14822 / DSM 2638 / NCIMB 8403 / VKM B-1763) (Desulfovibrio salexigens): aat, Leucyl/phenylalanyl-tRNA--protein transferase (C6BTW3; by sequence model)
- Mesorhizobium japonicum (strain LMG 29417 / CECT 9101 / MAFF 303099) (Mesorhizobium loti (strain MAFF 303099)): aat, Leucyl/phenylalanyl-tRNA--protein transferase (Q98NC4; by sequence model)
- Methylibium petroleiphilum (strain ATCC BAA-1232 / LMG 22953 / PM1): aat, Leucyl/phenylalanyl-tRNA--protein transferase (A2SFU2; by sequence model)
- Methylococcus capsulatus (strain ATCC 33009 / NCIMB 11132 / Bath): aat, Leucyl/phenylalanyl-tRNA--protein transferase (Q607G8; by sequence model)
- Myxococcus xanthus (strain DK1622): aat, Leucyl/phenylalanyl-tRNA--protein transferase (Q1DCQ5; by sequence model)
- Neisseria gonorrhoeae (strain ATCC 700825 / FA 1090): aat, Leucyl/phenylalanyl-tRNA--protein transferase (Q5F5Z0; by sequence model)
- Neisseria gonorrhoeae (strain NCCP11945): aat, Leucyl/phenylalanyl-tRNA--protein transferase (B4RR38; by sequence model)
- Neisseria meningitidis serogroup A / serotype 4A (strain DSM 15465 / Z2491): aat, Leucyl/phenylalanyl-tRNA--protein transferase (Q9JX50; by sequence model)
- Neisseria meningitidis serogroup B (strain ATCC BAA-335 / MC58): aat, Leucyl/phenylalanyl-tRNA--protein transferase (Q9K1E9; by sequence model)
- Neisseria meningitidis serogroup C (strain 053442): aat, Leucyl/phenylalanyl-tRNA--protein transferase (A9M3H4; by sequence model)
